TFAP2A: innate immunity interactions
Curated in InnateDB. Organism: Homo sapiens.

BCL2 physically interacts with TFAP2A (physical interaction; BCL2 dna). electrophoretic mobility supershift assay, keratinocyte, keratinocyte cell line, PMID 12391156; chromatin immunoprecipitation assays, epithelial cell, breast adenocarcinoma cell line, PMID 12391156
CDH1 physically interacts with TFAP2A (physical interaction; CDH1 dna). chromatin immunoprecipitation assays, epithelial cell, breast adenocarcinoma cell line, PMID 12391156
TFAP2A interacts with BRS3 (physical association; BRS3 dna). unspecified method, PMID 17355223; electrophoretic mobility supershift assay, epithelial cell of lung, lung, PMID 17355223; chromatin immunoprecipitation assay, epithelial cell of lung, lung, PMID 17355223
TFAP2A interacts with CTNNAL1 (physical association; CTNNAL1 dna). electrophoretic mobility supershift assay, epithelial cell of lung, lung, PMID 22359570
TFAP2A interacts with ELAVL1 (physical association; TFAP2A rna). anti bait coimmunoprecipitation, epithelial cell, cervical cancer cell line, PMID 19322201
TFAP2A interacts with IRF6 (physical association; IRF6 dna). chromatin immunoprecipitation assays, keratinocyte, keratinocyte cell line, PMID 18836445